Cellular response and activation of signaling pathways by externally stimuli to activate osteogenic-specific pathways and promote bone differentiation and regeneration
Alveolar Bone Regeneration: Smart Biomaterials and Physical Stimulation. Allen Zennifer, et al. J Biomed Mater Res B Appl Biomater. 2026 Apr;114(4). PMC13151742, F4

Schematic representation of cellular response and activation of signaling pathways by externally stimuli to activate osteogenic-specific pathways and promote bone differentiation and regeneration. Created with BioRender.com
